Reaction: diphosphate + H(+) + AMP + L-glutamate + phenazine-1-carboxamide = L-glutamine + ATP + phenazine-1-carboxylate + H2O
Mass and charge balanced.

The same reaction in each source database:
- ModelSEED: H2O + ATP + L-Glutamine + phenazine-1-carboxylic acid = PPi + AMP + L-Glutamate + 2 H+ + phenazine-1-carboxamide

Names: phenazine-1-carboxamide synthetase; PHE1Cs

Source identifiers: ModelSEED rxn13890
MetaNetX MNXR137803
